Reaction: taurohyocholate (MNXM1094293) + an oxidized flavin (MNXM729100) + H2O (WATER) = a reduced flavin (MNXM728238) + taurochenodeoxycholate (MNXM731821) + O2 (MNXM735438)
Not balanced or not checked.
Compounds:
- taurohyocholate (MNXM1094293; chebi:58874), C26H44NO7S, charge -1, SMILES C[C@H](CCC(=O)NCCS(=O)(=O)[O-])[C@H]1CC[C@H]2[C@@H]3[C@H](O)[C@H](O)[C@@H]4C[C@H](O)CC[C@]4(C)[C@H]3CC[C@]12C
- an oxidized flavin (MNXM729100; chebi:60531), C12H8N4O2*, charge -1, SMILES [*]N1C2=CC(C)=C(C)C=C2N=C2C(=O)[N-]C(=O)N=C21
- H2O (WATER; mnx:WATER), H2O, charge 0, SMILES [H]O[H]
- a reduced flavin (MNXM728238; chebi:62787), C12H11N4O2*, charge 0, SMILES [*]N1C2=CC(C)=C(C)C=C2NC2=C1NC(=O)NC2=O
- taurochenodeoxycholate (MNXM731821; chebi:9407), C26H44NO6S, charge -1, SMILES C[C@H](CCC(=O)NCCS(=O)(=O)[O-])[C@H]1CC[C@H]2[C@@H]3[C@H](O)C[C@@H]4C[C@H](O)CC[C@]4(C)[C@H]3CC[C@]12C
- O2 (MNXM735438; chebi:15379), O2, charge 0, SMILES O=O

The same reaction in each source database:
- MetaCyc: taurochenodeoxycholate + a reduced [NADPH-hemoprotein reductase] + dioxygen => taurohyocholate + an oxidized [NADPH-hemoprotein reductase] + H2O

Names: taurochenodeoxycholate 6alpha-hydroxylase
EC numbers: 1.14.14.57 (taurochenodeoxycholate 6alpha-hydroxylase)
Source identifiers: MetaCyc RXN-7976
MetaNetX MNXR149803
